Organism: Pseudomonas aeruginosa PAO1
Location: Cytoplasmic Membrane
Specific function: transferase activity, transferring acyl groups other than amino-acyl groups

Gene Ontology:
Function: transferase activity, transferring acyl groups other than amino-acyl groups

Protein: probable O-antigen acetylase (PA5238)